Left side:
- 2 x L-arginine [L-argininium(1+)]: CHEBI:32682; formula C6H15N4O2, charge 1; SMILES NC(=[NH2+])NCCC[C@H]([NH3+])C(=O)[O-]
- 3 x NADH [NADH(2−)]: CHEBI:57945; formula C21H27N7O14P2, charge -2; SMILES NC(=O)C1=CN([C@@H]2O[C@H](COP(=O)([O-])OP(=O)([O-])OC[C@H]3O[C@@H](n4cnc5c(N)ncnc54)[C@H](O)[C@@H]3O)[C@@H](O)[C@H]2O)C=CC1
- 4 x O2 [dioxygen]: CHEBI:15379; formula O2, charge 0; SMILES O=O
- H(+) [hydron]: CHEBI:15378; formula H, charge 1; SMILES [H+]
Right side:
- 2 x L-citrulline [L-citrulline zwitterion]: CHEBI:57743; formula C6H13N3O3, charge 0; SMILES NC(=O)NCCC[C@H]([NH3+])C(=O)[O-]
- 2 x nitric oxide: CHEBI:16480; formula NO, charge 0; SMILES [N]=O
- 3 x NAD(+) [NAD(1−)]: CHEBI:57540; formula C21H26N7O14P2, charge -1; SMILES NC(=O)c1ccc[n+]([C@@H]2O[C@H](COP(=O)([O-])OP(=O)([O-])OC[C@H]3O[C@@H](n4cnc5c(N)ncnc54)[C@H](O)[C@@H]3O)[C@@H](O)[C@H]2O)c1
- 4 x H2O [water]: CHEBI:15377; formula H2O, charge 0; SMILES O
Reaction SMILES (left to right): NC(=[NH2+])NCCC[C@H]([NH3+])C(=O)[O-].NC(=[NH2+])NCCC[C@H]([NH3+])C(=O)[O-].NC(=O)C1=CN([C@@H]2O[C@H](COP(=O)([O-])OP(=O)([O-])OC[C@H]3O[C@@H](N4C=NC5=C4N=CN=C5N)[C@H](O)[C@@H]3O)[C@@H](O)[C@H]2O)C=CC1.NC(=O)C1=CN([C@@H]2O[C@H](COP(=O)([O-])OP(=O)([O-])OC[C@H]3O[C@@H](N4C=NC5=C4N=CN=C5N)[C@H](O)[C@@H]3O)[C@@H](O)[C@H]2O)C=CC1.NC(=O)C1=CN([C@@H]2O[C@H](COP(=O)([O-])OP(=O)([O-])OC[C@H]3O[C@@H](N4C=NC5=C4N=CN=C5N)[C@H](O)[C@@H]3O)[C@@H](O)[C@H]2O)C=CC1.O=O.O=O.O=O.O=O.[H+]>>NC(=O)NCCC[C@H]([NH3+])C(=O)[O-].NC(=O)NCCC[C@H]([NH3+])C(=O)[O-].[N]=O.[N]=O.NC(=O)C1=CC=C[N+]([C@@H]2O[C@H](COP(=O)([O-])OP(=O)([O-])OC[C@H]3O[C@@H](N4C=NC5=C4N=CN=C5N)[C@H](O)[C@@H]3O)[C@@H](O)[C@H]2O)=C1.NC(=O)C1=CC=C[N+]([C@@H]2O[C@H](COP(=O)([O-])OP(=O)([O-])OC[C@H]3O[C@@H](N4C=NC5=C4N=CN=C5N)[C@H](O)[C@@H]3O)[C@@H](O)[C@H]2O)=C1.NC(=O)C1=CC=C[N+]([C@@H]2O[C@H](COP(=O)([O-])OP(=O)([O-])OC[C@H]3O[C@@H](N4C=NC5=C4N=CN=C5N)[C@H](O)[C@@H]3O)[C@@H](O)[C@H]2O)=C1.[H]O[H].[H]O[H].[H]O[H].[H]O[H]
Status: approved, chemically balanced.

Literature: PMID:19805284, PMID:18316370

These participants make up RHEA:33943: 2 L-arginine + 3 NADH + 4 O2 + H(+) = 2 L-citrulline + 2 nitric oxide + 3 NAD(+) + 4 H2O
Cross-references: KEGG R10106
